Pathway figure: Model for glucose regulation ovarian primordial follicles activation via the AMPK/mTOR signaling pathway
Paper: Glucose activates the primordial follicle through the AMPK/mTOR signaling pathway. Shengyu Xu, et al. Clin Transl Med. 2020 Jul;10(3):e122. PMC7418812, FIGURE 9
Possible Homo sapiens genes, matched automatically to the figure's text: MST1, MTOR, LATS1

Caption: A model for glucose regulation ovarian primordial follicles activation via the AMPK/mTOR signaling pathway. Only core components of the pathway are shown. Adequate glucose (middle right) reduce the ratio of AMP/ATP in primordial follicle, thus inhibit phosphorylation of AMPK. In turn, it promotes the phosphorylation of mTOR and activates the phosphorylation of S6 protein. By activating the expression of p‐S6 downstream genes and proteins, the primordial follicle is activated finally. The AMPK‐Hippo‐YAP (bottom left) and AMPK‐YAP (bottom right) signaling pathway does not work in the ovarian primordial follicles activation. Black arrow shows the effect of low glucose, the red arrow shows the effect of adequate glucose. The red cross symbol means no effect
